Relations of Homo sapiens beta-D-galactosyl-(1->3)-N-acetyl-D-galactosaminyl group in Recon X, through Pathway Commons
The pairs below are inferred automatically from reactions and complexes. Any citations are for those, not for the pair itself.

beta-D-galactosyl-(1->3)-N-acetyl-D-galactosaminyl group is produced from Tn antigen [PMID 11677243]; UDP-D-galactose(2-) [PMID 11677243].
beta-D-galactosyl-(1->3)-N-acetyl-D-galactosaminyl group is used to produce UDP(3-) [PMID 9915862, 10430883, 10753916]; alpha-N-acetylneuraminyl-(2->3)-beta-D-galactosyl-(1->3)-N-acetyl-alpha-D-galactosaminyl group [PMID 8027041, 10504389]; beta-D-galactosyl-1,3-(N-acetyl-beta-D-glucosaminyl-1,6)-N-acetyl-D-galactosaminyl group [PMID 9915862, 10753916]; cytidine 5'-monophosphate(2-) [PMID 8027041, 10504389].
beta-D-galactosyl-(1->3)-N-acetyl-D-galactosaminyl group reacts with CMP-N-acetyl-beta-neuraminate(2-) [PMID 8027041, 10504389]; UDP-N-acetyl-alpha-D-glucosamine(2-) [PMID 9915862, 10430883, 10753916].